A KEGG ortholog group

[Functional classification]
* KEGG Orthology (KO) > Brite Hierarchies > Protein families: genetic information processing > Transcription factors
* Transcription factors > Eukaryotic type > Zinc finger > Cys2His2 others

Name of this ortholog: zinc finger protein PLAGL2
KEGG ortholog K19486
Symbol: PLAGL2

[Genes in model organisms]
* Homo sapiens (human): PLAGL2
* Mus musculus (house mouse): Plagl2
* Rattus norvegicus (rat): Plagl2
* Danio rerio (zebrafish): plagl2, plagx

[Cross-references]
* GO: 0001077

[References]
* Hensen K et al. The tumorigenic diversity of the three PLAG family members is associated with different DNA binding capacities. Cancer Res 62:1510-7 (2002)
* Yang MC et al. Pleiomorphic adenoma gene-like-2, a zinc finger protein, transactivates the surfactant protein-C promoter. Am J Respir Cell Mol Biol 32:35-43 (2005) doi:10.1165/rcmb.2003-0422OC
